ModelSEED model template for Gram-negative bacteria, version 7. Each reaction is followed by the functional roles that bring it into a model.

H+ + L-Cysteate => CO2 + Taurine (rxn01231; conditional)
H2O + NAD + Hypotaurine <=> NADH + H+ + Taurine (rxn01230; conditional)
O2 + Cysteamine => H+ + Hypotaurine (rxn01785; conditional)
2 Cytochrome c3+ + Isethionate <=> 2 H+ + 2 Cytochrome c2+ + Sulfoacetaldehyde (rxn04790; gapfilling)
Phosphate + Sulfoacetaldehyde <=> Sulfite + Acetylphosphate (rxn03923; conditional)
  requires: Sulfoacetaldehyde acetyltransferase (EC 2.3.3.15)
2-Oxoglutarate + Taurine <=> L-Glutamate + Sulfoacetaldehyde (rxn01233; conditional)
H2O + NAD + Sulfoacetaldehyde <=> NADH + 2 H+ + Sulfoacetate (rxn04789; conditional)
H2O + 2 Cytochrome c3+ + Taurine <=> NH3 + 2 H+ + 2 Cytochrome c2+ + Sulfoacetaldehyde (rxn01234; conditional)
Pyruvate + Taurine <=> L-Alanine + Sulfoacetaldehyde (rxn03924; conditional)
ATP + Taurocyamine => ADP + H+ + N-Phosphotaurocyamine (rxn02685; conditional)
O2 + 2-Oxoglutarate + Taurine => CO2 + Succinate + Sulfite + Aminoacetaldehyde (rxn03630; conditional)
  requires: Alpha-ketoglutarate-dependent taurine dioxygenase (EC 1.14.11.17)
L-Arginine + Taurine <=> Ornithine + Taurocyamine (rxn14301; conditional)

Name of this pathway: Taurine and hypotaurine metabolism